papla-GEM: Sulfur metabolism
Organism: Papiliotrema laurentii
14 reactions and 18 genes.

1. O-acetylhomoserine (thiol)-lyase, EC 2.5.1.47, 2.5.1.49
   methanethiol + O-acetyl-L-homoserine → acetate + H+ + L-methionine  (cytoplasm)
   Genes: PAPLA_05226

2. sulfate adenylyltransferase, EC 2.7.7.4
   ATP + H+ + sulphate → 5'-adenylyl sulfate + diphosphate  (cytoplasm)
   Genes: PAPLA_06271

3. adenylyl-sulfate kinase, EC 2.7.1.25
   5'-adenylyl sulfate + ATP → 3'-phospho-5'-adenylyl sulfate + ADP + H+  (cytoplasm)
   Genes: PAPLA_06271

4. phosphoadenylyl-sulfate reductase (thioredoxin), EC 1.8.4.8
   3'-phospho-5'-adenylyl sulfate + TRX1 → adenosine 3',5'-bismonophosphate + 2 H+ + sulphite + TRX1 disulphide  (cytoplasm)
   Genes: PAPLA_04953 and PAPLA_03829

5. sulfite reductase (NADPH2), EC 1.8.1.2
   5 H+ + 3 NADPH + sulphite → 3 H2O + hydrogen sulfide + 3 NADP(+)  (cytoplasm)
   Genes: PAPLA_04979 and PAPLA_00807

6. cysteine synthase, EC 2.5.1.47, 2.5.1.49
   hydrogen sulfide + O-acetyl-L-serine → acetate + H+ + L-cysteine  (cytoplasm)
   Genes: PAPLA_05226

7. cystathionine gamma-synthase, EC 2.5.1.48
   L-cysteine + O-acetyl-L-homoserine → acetate + H+ + L-cystathionine  (cytoplasm)
   Genes: PAPLA_00550

8. O-acetylhomoserine (thiol)-lyase, EC 2.5.1.47, 2.5.1.49
   hydrogen sulfide + O-acetyl-L-homoserine → acetate + H+ + L-homocysteine  (cytoplasm)
   Genes: PAPLA_05226

9. sulfate adenylyltransferase (ADP), EC 2.7.7.5, 2.7.7.53
   ADP + H+ + sulphate → 5'-adenylyl sulfate + phosphate  (cytoplasm)

10. ubiquinol:ferricytochrome c reductase, EC 1.10.2.2
   2 ferricytochrome c [mitochondrion] + 1.266 H+ [mitochondrion] + ubiquinol-6 [mitochondrion] → 2 ferrocytochrome c [mitochondrion] + 2.532 H+ [cytoplasm] + ubiquinone-6 [mitochondrion]

11. ferrocytochrome-c:oxygen oxidoreductase, EC 1.9.3.1
   ferrocytochrome c [mitochondrion] + 1.266 H+ [mitochondrion] + 0.25 oxygen [mitochondrion] → ferricytochrome c [mitochondrion] + 0.633 H+ [cytoplasm] + 0.5 H2O [mitochondrion]
   Genes: COX1 and COX2 and COX3 and PAPLA_05450 and PAPLA_04298 and PAPLA_00749 and PAPLA_03809 and PAPLA_05941

12. (R)-lactate:ferricytochrome-c 2-oxidoreductase, EC 1.1.2.4, 1.1.99.-
   (R)-lactate [cytoplasm] + 2 ferricytochrome c [mitochondrion] → 2 ferrocytochrome c [mitochondrion] + pyruvate [cytoplasm]
   Genes: (PAPLA_01906 and PAPLA_05450) or (PAPLA_05450 and PAPLA_02186)

13. (R)-lactate:ferricytochrome-c 2-oxidoreductase, EC 1.1.2.4, 1.1.99.-
   (R)-lactate + 2 ferricytochrome c → 2 ferrocytochrome c + pyruvate  (mitochondrion)
   Genes: PAPLA_02186 and PAPLA_05450

14. (S)-lactate:ferricytochrome-c 2-oxidoreductase, EC 1.1.2.3
   (S)-lactate [cytoplasm] + 2 ferricytochrome c [mitochondrion] → 2 ferrocytochrome c [mitochondrion] + pyruvate [cytoplasm]
   Genes: PAPLA_05450 and PAPLA_04700